Aerobactin (cpd03294) in ModelSEED biochemistry

formula C22H33N4O13, charge -3, mass 561.0; SMILES CC(=O)N(O)CCCC[C@H](NC(=O)CC(O)(CC(=O)N[C@@H](CCCCN(O)C(C)=O)C(=O)[O-])C(=O)[O-])C(=O)[O-]; InChIKey KDHHWXGBNUCREU-HOTGVXAUSA-K

Synonyms: (8S,16S)-3,12,21-trihydroxy-2,10,14,22-tetraoxo-3,9,15,21-tetraazatricosane-8,12,16-tricarboxylate; N(2),N(2)'-(3-carboxylato-3-hydroxypentanedioyl)bis(N(6)-acetyl-N(6)-hydroxy-L-lysinate); aerobactin minus Fe3; aerobactinate trianion

KEGG C05554; MetaCyc AEROBACTIN; ChEBI 58396; BiGG arbtn, arbtn_fe3

Formed in:
- 2 H2O + 4 ATP + Citrate + 2 N6-Acetyl-N6-hydroxylysine => 4 ADP + 4 Phosphate + 4 H+ + Aerobactin (rxn06661, EC 6.3.2.27)
- H2O [inside] + ATP [inside] + Aerobactin [outside] => ADP [inside] + Phosphate [inside] + H+ [inside] + Aerobactin [inside] (rxn08143)
- Fe+3 + aerobactin minus Fe3 <=> Aerobactin (rxn08144)
- H+ [outside] + Aerobactin [third compartment] <=> H+ [inside] + Aerobactin [outside] (rxn08149)
- H2O + 2 ATP + N6-Acetyl-N6-hydroxylysine + N1-citryl-N6-acetyl-N6-hydroxy-L-lysine <=> 2 ADP + 2 Phosphate + 2 H+ + Aerobactin (rxn23347, EC 6.3.2.-)
- ATP + N6-Acetyl-N6-hydroxylysine + N1-citryl-N6-acetyl-N6-hydroxy-L-lysine <=> PPi + AMP + H+ + Aerobactin (rxn40000, EC 6.3.2.39)
- Aerobactin [outside] <=> Aerobactin [inside] (rxn59292)
Consumed in:
- 4 ADP + Aerobactin => 2 H2O + 4 ATP + Citrate + 2 N6-Acetyl-N6-hydroxylysine (rxn03028, EC 6.3.2.27)
- FADH2 + 2 Aerobactin <=> FAD + 2 H+ + 2 Fe+2 + 2 aerobactin minus Fe3 (rxn08145)
- FMNH2 + 2 Aerobactin <=> FMN + 2 H+ + 2 Fe+2 + 2 aerobactin minus Fe3 (rxn08146)
- Reduced riboflavin + 2 Aerobactin <=> 2 H+ + Riboflavin + 2 Fe+2 + 2 aerobactin minus Fe3 (rxn08147)
- Aerobactin + Fe+3 <=> 3 H+ + ferric aerobactin (rxn60586)